Data on one enzyme class from the literature (BRENDA)
Reaction: cis-5,6-dihydroxy-4-isopropylcyclohexa-1,3-dienecarboxylate + NAD+ = 2,3-Dihydroxy-p-cumate + NADH + H+

Eaton, R.W. p-Cumate catabolic pathway in Pseudomonas putida F1. Cloning and characterization of DNA carrying the cmt operon (1996), J. Bacteriol., 178, 1351- 1362.
Organisms: Escherichia coli, Escherichia coli JM109, Pseudomonas putida
Reaction and mechanism: cis-5,6-dihydroxy-4-isopropylcyclohexa-1,3-dienecarboxylate + NAD+ = 2,3-dihydroxy-p-cumate + NADH + H+ (involved in the p-cymene degradation pathway in Pseudomonas putida) [Pseudomonas putida]
Natural substrates and products: cis-2,3-dihydroxy-2,3-dihydro-p-cumate + NAD+ -> 2,3-dihydroxy-p-cumate + NADH (p-cumate pathway) [Escherichia coli, Pseudomonas putida, Escherichia coli JM109]
Substrates and products: cis-2,3-dihydroxy-2,3-dihydro-p-cumate + NAD+ -> 2,3-dihydroxy-p-cumate + NADH [Escherichia coli, Pseudomonas putida, Escherichia coli JM109]
Cofactors: NAD+ [Escherichia coli, Pseudomonas putida]

Enzyme: EC 1.3.1.58: 2,3-dihydroxy-2,3-dihydro-p-cumate dehydrogenase.
Class: Oxidoreductases > Acting on the CH-CH group of donors > With NAD+ or NADP+ as acceptor
Synonyms: 2,3-dihydro-p-cumate dehydrogenase, Biphenyl-2,3-dihydro-2,3-diol dehydrogenase
KEGG pathways: Microbial metabolism in diverse environments
MetaCyc pathways: p-cumate degradation to 2-hydroxypentadienoate
Eaton 1996, Protein: harboring pRE821 [Escherichia coli, Escherichia coli JM109]